SynGO synapse annotation of Kctd12
GO-CAM causal activity model. Organism: Rattus norvegicus.
Rationale: Subcellular distribution of KCTD12 was assessed in pre-embedding immunoelectron microscopy (Figure 2b) and in immunolabelling of freeze-fracture replicas of the hippocampal CA1 region (Figure 2c). Both techniques localized the anti-KCTD12 immunoreactivity to the plasma membrane of presynaptic and postsynaptic compartments of principal cells that were also stained by anti-GABAB1. Immunogold particles were most abundant at the extrasynaptic plasma membrane of dendritic spines and dendritic shafts of pyramidal cells, but also found at the presynaptic membranes of boutons of putative excitatory cells. No antibody specificity control in manuscript (minus primary or pre-absorption control). Experimental description: Hippocampal sections of adult Wistar rats. Genebank accession number: EDM02446.1 (primary sequence in Supplementary Fig. 4) Epitope used for antibody generation: RRGVHKEGSLGDELLPLGYAEPE (Supplementary Fig. 5)

Annotated activities:
1. activity of Kctd12 [electron microscopy, immunodetection assay: PMID 20400944]
   occurs in: presynaptic membrane (part of hippocampal formation) [PMID 20400944]

Gene products: Kctd12